Variant: LIG3 mutation
KEGG variant 3980v1, Homo sapiens
Type: Loss of function
Gene: LIG3  DNA ligase 3 isoform alpha precursor

Variations:
- mutations; OmimVar: 600940

Networks:
- Base excision repair (nt06504)

Diseases:
- Mitochondrial neurogastrointestinal encephalomyopathy (H01390)

References:
- Bonora E et al. Biallelic variants in LIG3 cause a novel mitochondrial neurogastrointestinal encephalomyopathy. Brain 144:1451-1466 (2021) doi:10.1093/brain/awab056
- Gao Y et al. DNA ligase III is critical for mtDNA integrity but not Xrcc1-mediated nuclear DNA repair. Nature 471:240-4 (2011) doi:10.1038/nature09773
